Reaction: O2 + Reduced FMN + 3,17-Dihydroxy-9,10-secoandrosta-1,3,5(10)-triene-9-one <-> H2O + Riboflavin-5-phosphate + 3,4,17-Trihydroxy-9,10-secoandrosta-1,3,5(10)-triene-9-one (SABIO-RK)

Mycobacterium tuberculosis: 3-hydroxy-9,10-secoandrosta-1,3,5(10)-triene-9,17-dione monooxygenase (EC 1.14.14.12), hsaA (P9WJA1), hsaB (P9WND9). Source: A flavin-dependent monooxygenase from Mycobacterium tuberculosis involved in cholesterol catabolism (PMID 20448045).
  - O2 + Reduced FMN + 3,17-Dihydroxy-9,10-secoandrosta-1,3,5(10)-triene-9-one => 3,4,17-Trihydroxy-9,10-secoandrosta-1,3,5(10)-triene-9-one + Riboflavin-5-phosphate + H2O